Glycine biosynthesis in Limosilactobacillus fermentum (strain NBRC 3956 / LMG 18251) (Lactobacillus fermentum)

Class: Amino-acid biosynthesis

Sub-pathway: glycine from L-serine
Step 1 of 1: Serine hydroxymethyltransferase, gene glyA (LAF_0430), UniProt B2GAT4, EC 2.1.2.1
  (6R)-5,10-methylene-5,6,7,8-tetrahydrofolate + glycine + H2O = (6S)-5,6,7,8-tetrahydrofolate + L-serine [RHEA:15481]
  Cofactors: pyridoxal 5'-phosphate
  Location: Cytoplasm
  Function: Catalyzes the reversible interconversion of serine and glycine with tetrahydrofolate (THF) serving as the one-carbon carrier. This reaction serves as the major source of one-carbon groups required for the biosynthesis of purines, thymidylate, methionine, and other important biomolecules. Also exhibits THF-independent aldolase activity toward beta-hydroxyamino acids, producing glycine and aldehydes, via a retro-aldol mechanism.
  Evidence for the pathway: by sequence model
